A KEGG ortholog group

Functional classification
* KEGG Orthology (KO) > Brite Hierarchies > Protein families: signaling and cellular processes > Ion channels
* Ion channels > Chloride channels > Chloride channel, calcium-activated (CaCC)

The ortholog described above: anoctamin-8
KEGG ortholog K19502
Symbol: ANO8, TMEM16H

Genes in model organisms
* Homo sapiens (human): ANO8
* Mus musculus (house mouse): Ano8
* Drosophila melanogaster (fruit fly): wwk
* Caenorhabditis elegans (nematode): anoh-2
* Rattus norvegicus (rat): Ano8
* Danio rerio (zebrafish): ano8b, ano8a

Cross-references
* GO: 0005229
* TC: 1.A.17.1

References
* Pedemonte N and Galietta LJ. Structure and function of TMEM16 proteins (anoctamins). Physiol Rev 94:419-59 (2014) doi:10.1152/physrev.00039.2011
